Pathway: UDP-N-acetyl-alpha-D-glucosamine biosynthesis
Organism: Methanococcus maripaludis (strain C5 / ATCC BAA-1333)

Class: Nucleotide-sugar biosynthesis

Sub-pathway: N-acetyl-alpha-D-glucosamine 1-phosphate from alpha-D-glucosamine 6-phosphate (route II)
Step 2 of 2: Bifunctional protein GlmU, gene MmarC5_0513, UniProt A4FX98, EC 2.7.7.23, 2.3.1.157
  N-acetyl-alpha-D-glucosamine 1-phosphate + UTP + H(+) = UDP-N-acetyl-alpha-D-glucosamine + diphosphate [RHEA:13509]
  alpha-D-glucosamine 1-phosphate + acetyl-CoA = N-acetyl-alpha-D-glucosamine 1-phosphate + CoA + H(+) [RHEA:13725]

Sub-pathway: UDP-N-acetyl-alpha-D-glucosamine from N-acetyl-alpha-D-glucosamine 1-phosphate
Step 1 of 1: Bifunctional protein GlmU, gene MmarC5_0513, UniProt A4FX98, EC 2.7.7.23, 2.3.1.157
  N-acetyl-alpha-D-glucosamine 1-phosphate + UTP + H(+) = UDP-N-acetyl-alpha-D-glucosamine + diphosphate [RHEA:13509]
  alpha-D-glucosamine 1-phosphate + acetyl-CoA = N-acetyl-alpha-D-glucosamine 1-phosphate + CoA + H(+) [RHEA:13725]
  Function: Catalyzes the last two sequential reactions in the de novo biosynthetic pathway for UDP-N-acetyl-glucosamine (UDP-GlcNAc). Responsible for the acetylation of GlcN-1-P to GlcNAc-1-P, and for the uridyl transfer from UTP to GlcNAc-1-P, to produce UDP-GlcNAc and pyrophosphate (By similarity).
